prolinedithiocarbamate
Cricetinae, Comparative Toxicogenomics Database, MeSH C066229

Interactions in context:
- prolinedithiocarbamate inhibits the reaction [Pertussis Toxin results in increased expression of ADORA1 protein] (PMID 16322354)
